O-Butanoylcarnitine
KEGG compound C02862

## Properties
- Formula: C11H21NO4
- Exact mass: 231.1471
- Mol weight: 231.29

## Classification
- Lipids > FA  Fatty acyls > FA07 Fatty esters > FA0707 Fatty acyl carnitines

## Cross-references
- PubChem: 5799
- ChEBI: 7676
- LIPIDMAPS: LMFA07070003 LMFA07070054
- NIKKAJI: J2.740.777C
